Pathway: dUMP biosynthesis
Organism: Neisseria gonorrhoeae (strain NCCP11945)

Class: Pyrimidine metabolism

Sub-pathway: dUMP from dCTP (dUTP route)
Step 1 of 2: dCTP deaminase, gene dcd (NGK_0589), UniProt B4RKC9, EC 3.5.4.13
  dCTP + H2O + H(+) = dUTP + NH4(+) [RHEA:22680]
  Evidence for the pathway: by sequence model
Step 2 of 2: Deoxyuridine 5'-triphosphate nucleotidohydrolase, gene dut (NGK_0631), UniProt B4RKH1, EC 3.6.1.23
  dUTP + H2O = dUMP + diphosphate + H(+) [RHEA:10248]
  Cofactors: Mg(2+)
  Evidence for the pathway: by sequence model
